Glycerophospholipid metabolism in Enterococcus faecalis (strain ATCC 700802 / V583)

Class: Membrane lipid metabolism

Member: Glycerol-3-phosphate dehydrogenase [NAD(P)+], gene gpsA (EF_1747), UniProt Q834C1, EC 1.1.1.94
  dihydroxyacetone phosphate + NADH + H(+) => sn-glycerol 3-phosphate + NAD(+) [RHEA:11092]
  dihydroxyacetone phosphate + NADPH + H(+) => sn-glycerol 3-phosphate + NADP(+) [RHEA:11096]
  Location: Cytoplasm
  Evidence for the pathway: by sequence model
